Pathway: N-acetylmuramate degradation
Organism: Levilactobacillus brevis (strain ATCC 367 / BCRC 12310 / CIP 105137 / JCM 1170 / LMG 11437 / NCIMB 947 / NCTC 947) (Lactobacillus brevis)

Class: Amino-sugar metabolism

Member: N-acetylmuramic acid 6-phosphate etherase, gene murQ (LVIS_1424), UniProt Q03QK0, EC 4.2.1.126
  N-acetyl-D-muramate 6-phosphate + H2O = N-acetyl-D-glucosamine 6-phosphate + (R)-lactate [RHEA:26410]
  Evidence for the pathway: by sequence model
